EC 4.3.2.2: adenylosuccinate lyase (BRENDA) (part 1 of 3)
Reaction: N6-(1,2-dicarboxyethyl)AMP = fumarate + AMP
Class: Lyases > Carbon-nitrogen lyases > Amidine-lyases
Synonyms: adenylosuccinase, adenylosuccinate lyase, ADL, ADSL, AMPS lyase, ASASE, ASL, Glutamyl-tRNA synthetase regulatory factor, lyase, adenylosuccinate, PurB, succino AMP-lyase, succino-AMP lyase
BRENDA pathways: arginine metabolism; purine metabolism; urea cycle
KEGG pathways: Alanine, aspartate and glutamate metabolism; Biosynthesis of secondary metabolites; Purine metabolism
MetaCyc pathways: L-arginine biosynthesis I (via L-ornithine); L-arginine biosynthesis II (acetyl cycle); L-arginine biosynthesis III (via N-acetyl-L-citrulline); L-arginine biosynthesis IV (archaea); adenosine ribonucleotides de novo biosynthesis; dZTP biosynthesis; inosine-5'-phosphate biosynthesis I; inosine-5'-phosphate biosynthesis II; inosine-5'-phosphate biosynthesis III; nitric oxide biosynthesis II (mammals); urea cycle

Ebbole, D.J.; Zalkin, H. Cloning and characterization of a 12-gene cluster from Bacillus subtilis encoding nine enzymes for de novo purine nucleotide synthesis (1987), J. Biol. Chem., 262, 8274-8287.
Organisms: Bacillus subtilis
Subunits: x * 49490, calculation from nucleotide sequence
Molecular weight: 49490 Da (x * 49490, calculation from nucleotide sequence)

Porter, D.J.T.; Rudie, N.G.; Bright, H.J. Nitro analogs of substrates for adenylosuccinate synthetase and adenylosuccinate lyase (1983), Arch. Biochem. Biophys., 225, 157-163.
Organisms: Saccharomyces cerevisiae
Natural substrates and products: N6-(1,2-dicarboxyethyl)AMP -> fumarate + AMP (enzyme catalyzes the last step in the pathway of AMP biosynthesis)
Substrates and products: N6-(1,2-dicarboxyethyl)AMP -> fumarate + AMP (i.e. adenylosuccinate)
Inhibitors (-): N6-(L-1-carboxy-2-nitroethyl)-AMP (competitive); nitroacrylate (0.02 mM, 70% inactivation)

Spector, T.; Jones, T.E.; Elion, G.B. Specificity of adenylosuccinate synthetase and adenylosuccinate lyase from Leishmania donovani. Selective amination of an antiprotozoal agent (1979), J. Biol. Chem., 254, 8422-8426.
Organisms: Leishmania donovani
Substrates and products: 2'-deoxy-succino-AMP -> 2'-deoxy-AMP + fumarate; 8-aza-succino-AMP -> 8-aza-AMP + fumarate; arabinosyl-succino-AMP -> arabinosyl-AMP + ?; fumarate + AMP <=> N6-(1,2-dicarboxyethyl)AMP; N6-(1,2-dicarboxyethyl)AMP <=> fumarate + AMP (i.e. adenylosuccinate); succino-4-aminopyrazolo[3,4-d]pyrimidine ribose 5'-phosphate -> 4-aminopyrazolo[3,4-d]pyrimidine ribose 5'-phosphate + ?
Inhibitors (-): 2'-deoxy-AMP; 4-aminopyrazolo[3,4-d]pyrimidine ribose 5'-phosphate; 8-Aza-AMP; AMP (competitive); arabinosyl-AMP; EDTA (above 15 mM); fumarate (noncompetitive); MgCl2; phosphate (competitive)
KM: 0.0008 mM for 2'-deoxy-succino-AMP; 0.0027 mM for arabinosyl-succino-AMP; 0.0033 mM for N6-(1,2-dicarboxyethyl)AMP; 0.004 mM for AMP; 0.0095 mM for 8-aza-succino-AMP; 0.011 mM for succino-4-aminopyrazolo[3,4-d]pyrimidine ribose 5'-phosphate
Source tissue: promastigote
Molecular weight: 300000 Da (gel filtration)
pH optimum: 7.7-8.7 (Tris buffer)
Stability: unstable to quick freezing in dry ice/acetone
Storage: -70°C, unstable to storage; 2°C or -20°C, stable for two months

Casey, P.J.; Lowenstein, J.M. Purification of adenylosuccinate lyase from rat skeletal muscle by a novel affinity column. Stabilization of the enzyme, and effects of anions and fluoro analogues of the substrate (1987), Biochem. J., 246, 263-269.
Organisms: Rattus norvegicus
Natural substrates and products: 4-(N-succino)-5-aminoimidazole-4-carboxamide ribonucleotide -> 5-aminoimidazole-4-carboxamide ribonucleotide + fumarate (reaction in the biosynthesis of AMP); N6-(1,2-dicarboxyethyl)AMP -> fumarate + AMP (reaction in the biosynthesis of AMP)
Substrates and products: 1-(5-phosphoribosyl)-4-(N-succinocarboxamide)-5-aminoimidazole -> 5'-phosphoribosyl-5-amino-4-imidazolecarboxamide + fumarate (i.e. 4-(N-succino)-5-aminoimidazole-4-carboxamide ribonucleotide ?); N6-(1,2-dicarboxyethyl)AMP -> fumarate + AMP (i.e. adenylosuccinate)
Metals and ions: PO43- (activates at low concentration, inhibits at high concentrations above 25 mM); SO42- (activates at low concentrations, inhibits at concentrations above 25 mM)
Inhibitors (-): erythro-beta-fluoro-4-(N-succino)-5-aminoimidazole-4-carboxamide ribonucleotide; erythro-beta-fluoroadenylosuccinate; erythro-beta-fluoroaspartate; I- (100-200 mM); NO3- (100-200 mM); PO43- (activates at low concentration, inhibits at high concentrations above 25 mM); SO42- (activates at low concentrations, inhibits at concentrations above 25 mM); threo-beta-4-(N-succino)-5-aminoimidazole-4-carboxamide ribonucleotide; threo-beta-fluoroadenylosuccinate
KM: 0.001 mM for 4-(N-succino)-5-aminoimidazole-4-carboxamide ribonucleotide; 0.0015 mM for N6-(1,2-dicarboxyethyl)AMP
Specific activity: 11 µmol/min/mg
Source tissue: muscle (skeletal muscle)
Subunits: tetramer (4 * 52000, SDS-PAGE)
Molecular weight: 52000 Da (4 * 52000, SDS-PAGE); 200000 Da (gel filtration)
Stability: stable to thawing and refreezing at a protein concentration of above 2 mg/ml
Storage: 4°C, stable for several weeks

Casey, P.J.; Abeles, R.H.; Lowenstein, J.M. Metabolism of threo-beta-fluoroaspartate by H4 cells. Inhibition of adenylosuccinate lyase by fluoro analogs of its substrates (1986), J. Biol. Chem., 261, 13637-13642.
Organisms: Rattus norvegicus
Substrates and products: N6-(1,2-dicarboxyethyl)AMP -> fumarate + AMP (i.e. adenylosuccinate)
Inhibitors (-): threo-beta-4-(N-succino)-5-aminoimidazole-4-carboxamide ribonucleotide; threo-beta-fluoroadenylosuccinate
Source tissue: muscle (skeletal muscle)

Pinto, R.M.; Faraldo, A.; Fernandez, A.; Canales, J.; Sillero, A.; Sillero, M.A.G. Adenylosuccinate lyase from Artemia embryos. Purification and properties (1983), J. Biol. Chem., 258, 12513-12519.
Organisms: Artemia sp.
Reaction and mechanism: N6-(1,2-dicarboxyethyl)AMP = fumarate + AMP (uni bi-ordered mechanism)
Substrates and products: fumarate + AMP <=> N6-(1,2-dicarboxyethyl)AMP; N6-(1,2-dicarboxyethyl)AMP <=> fumarate + AMP (i.e. adenylosuccinate)
Metals and ions: KCl (stimulates up to maximum concentration of 80 mM, inhibition at higher concentration)
Inhibitors (-): AMP (competitive); fumarate (noncompetitive); KCl (stimulates up to maximum concentration of 80 mM, inhibition at higher concentration)
KM: 0.0012 mM for N6-(1,2-dicarboxyethyl)AMP; 0.035 mM for fumarate; 0.036 mM for AMP
Specific activity: 2.4 µmol/min/mg
Source tissue: cyst
Subunits: x * 56000, SDS-PAGE
Molecular weight: 56000 Da (x * 56000, SDS-PAGE); 200000 Da (gel filtration)
pH optimum: 8-8.5
pH range: 6-9.5 (inactive below pH 6 and above 9.5)

Woodward, D.O. Adenylosuccinate AMP-lyase (Neurospora crassa) (1978), Methods Enzymol., 11, 202-207.
Organisms: Neurospora crassa
Natural substrates and products: 4-(N-succino)-5-aminoimidazole-4-carboxamide ribonucleotide -> 5-aminoimidazole-4-carboxamide ribonucleotide + fumarate (enzyme catalyzes two nonsequential reactions in purine biosynthesis); N6-(1,2-dicarboxyethyl)AMP -> fumarate + AMP (terminal step in AMP biosynthesis)
Substrates and products: 1-(5-phosphoribosyl)-4-(N-succinocarboxamide)-5-aminoimidazole -> 5'-phosphoribosyl-5-amino-4-imidazolecarboxamide + fumarate; N6-(1,2-dicarboxyethyl)AMP -> fumarate + AMP (i.e. adenylosuccinate)
Subunits: enzyme is composed of 6-8 identical subunits
Molecular weight: 200000 Da
pH optimum: 8.3

Brand, L.M.; Lowenstein, J.M. Effect of diet on adenylosuccinase activity in various organs of rat and chicken (1978), J. Biol. Chem., 253, 6872-6878.
Organisms: Gallus gallus, Rattus norvegicus
Natural substrates and products: the low activity of the enzyme in liver of severely starved rats is inconsistent with the proposal that the purine nucleotide cycle plays a major role in ammonia production for urea synthesis at least under these conditions [Rattus norvegicus]
Source tissue: liver (low activity in livers of severely starved animals) [Rattus norvegicus]

Brand, L.M.; Lowenstein, J.M. Inhibition of adenylosuccinase by adenylophosphonopropionate and related compounds (1978), Biochemistry, 17, 1365-1370.
Organisms: Rattus norvegicus
Substrates and products: mercaptopurinosuccinate -> ?; N6-(1,2-dicarboxyethyl)AMP -> fumarate + AMP (i.e. adenylosuccinate)
Inhibitors (-): adenosine phosphonobutyric, 2'(3'), 5'-diposphate; adenyloethylphosphonate; DL-3-phosphonoalanine; L-Asp; mercaptopurinosuccinate (substrate inhibition); N6-(2-carboxyethyl)-AMP (i.e. adenylopropionate); N6-(D-1,2-dicarboxyethyl)-AMP (i.e. D-adenylosuccinate); N6-(DL-1,2-dicarboxy-threo-2-hydroxyethyl)-AMP (i.e. adenylomalate); N6-(DL-1-carboxy-2-phosphonoethyl)AMP (i.e. adenylophosphonopropionate); N6-(L-1,3-dicarboxyprop-1-yl)-AMP (i.e. adenyloglutarate); N6-(L-1-carboxy-2-cyanoethyl)-AMP (i.e. adenylocyanopropionate); N6-(L-1-carboxy-2-methylsulfoxyethyl)-AMP (i.e. adenylomethylsulfoxypropionate); N6-(L-1-carboxy-2-sulfinoethyl)-AMP (i.e. adenylosulfinopropionate); N6-(L-1-carboxy-2-sulfoethyl)-AMP (i.e. adenylosulfopropionate); phosphopropionoadenosine
KM: 0.0081 mM for 4-(N-succino)-5-aminoimidazole-4-carboxamide ribonucleotide; 0.013 mM for N6-(1,2-dicarboxyethyl)AMP; 0.02 mM for mercaptopurinosuccinate
Source tissue: muscle (skeletal muscle)
Stability: three cycles of freezing and thawing remove nearly all enzyme activity

Spector, T. Mammalian adenylosuccinate lyase. Participation in the conversion of 2 -dIMP and beta-D-arabinosyl-IMP to adenine nucleotides (1977), Biochim. Biophys. Acta, 481, 741-745.
Organisms: Mus musculus, Rattus norvegicus
Substrates and products: 2'-deoxy-succino-AMP -> 2'-deoxy-AMP + fumarate [Mus musculus]; arabinosyl-succino-AMP -> arabinosyl-AMP + ? (i.e. beta-D-arabinosyladenylosuccinate; product: beta-D-arabinosyl-AMP) [Mus musculus]
Inhibitors (-): 2'-deoxy-AMP (competitive) [Mus musculus]; ADP (weak, competitive) [Mus musculus]; AMP [Mus musculus]; arabinosyl-AMP (beta-D-arabinosyl-AMP, competitive) [Mus musculus]; ATP (weak, competitive) [Mus musculus]; Mg2+ (concentration of Mg2+ approaching that of EDTA) [Mus musculus]
KM: 0.003 mM for 2'-deoxy-succino-AMP [Mus musculus]; 0.0047 mM for N6-(1,2-dicarboxyethyl)AMP [Mus musculus]; 0.0056 mM for arabinosyl-succino-AMP [Mus musculus]
Source tissue: Ehrlich ascites carcinoma cell [Mus musculus]

Carter, C.E.; Cohen, L.H. The preparation and properties of adenylosuccinase and adenylosuccinic acid (1956), J. Biol. Chem., 222, 17-30.
Organisms: Saccharomyces cerevisiae
Substrates and products: fumarate + AMP <=> N6-(1,2-dicarboxyethyl)AMP; N6-(1,2-dicarboxyethyl)AMP <=> fumarate + AMP (i.e. adenylosuccinate)
KM: 0.012 mM for N6-(1,2-dicarboxyethyl)AMP; 0.048 mM for AMP; 0.52 mM for fumarate
pH optimum: 5.9 (synthesis of N6-(1,2-dicarboxyethyl)AMP); 7 (cleavage of N6-(1,2-dicarboxyethyl)AMP)

Mashall, V.M.; Coppel, R.L. Characterisation of the gene encoding adenylosuccinate lyase of Plasmodium falciparum (1997), Mol. Biochem. Parasitol., 88, 237-241.
Organisms: Plasmodium falciparum
Natural substrates and products: 4-(N-succino)-5-aminoimidazole-4-carboxamide ribonucleotide -> 5-aminoimidazole-4-carboxamide ribonucleotide + fumarate (reaction in the biosynthesis of AMP); N6-(1,2-dicarboxyethyl)AMP -> fumarate + AMP (reaction in the biosynthesis of AMP)
Subunits: x * 55000, calculation from nucleotide sequence
Molecular weight: 55000 Da (x * 55000, calculation from nucleotide sequence)

Redinbo, M.R.; Eide, S.M.; Stone, R.L.; Dixon, J.E.; Yeates, T.O. Crystallization and preliminary structural analysis of Bacillus subtilis adenylosuccinate lyase, an enzyme implicated in infantile autism (1996), Protein Sci., 5, 786-788.
Organisms: Bacillus subtilis

Stone, R.L.; Zalkin, H.; Dixon, J.E. Expression, purification, and kinetic characterization of recombinant human adenylosuccinate lyase (1993), J. Biol. Chem., 268, 19710-19716.
Organisms: Homo sapiens
Protein: normal and mutant enzyme S413P
Natural substrates and products: 4-(N-succino)-5-aminoimidazole-4-carboxamide ribonucleotide -> 5-aminoimidazole-4-carboxamide ribonucleotide + fumarate (reaction in the biosynthesis of AMP); N6-(1,2-dicarboxyethyl)AMP -> fumarate + AMP (reaction in the biosynthesis of AMP)
Inhibitors (-): AMP; fumarate (noncompetitive)
KM: pH-dependence of Km-value
kcat: pH-dependence of turnover-numbers
Subunits: tetramer (4 * 50000, SDS-PAGE)
Molecular weight: 50000 Da (4 * 50000, SDS-PAGE); 196000 Da (wild-type enzyme, gel filtration); 201000 Da (mutant enzyme S413P, gel filtration)
pH optimum: 7
Storage: -80°C or -20°C, recombinant enzyme is very unstable regardless of salt or glycerol concentration
Cloning: normal and mutant enzyme S413P, expression in Escherichia coli
Purification: normal and mutant enzyme S413P

Barshop, B.A.; Alberts, A.S.; Gruber, H.E. Kinetic studies of mutant human adenylosuccinase (1989), Biochim. Biophys. Acta, 999, 19-23.
Organisms: Homo sapiens
Protein: 4 normal cell lines: 894, 1707, 1502 and 1454, 2 cell lines from patients with infantile autism: 1751, 1753
KM: 0.00254 mM for N6-(1,2-dicarboxyethyl)AMP (enzyme from cell line 1751); 0.00289 mM for N6-(1,2-dicarboxyethyl)AMP (enzyme from cell line 1753); 0.0033 mM for N6-(1,2-dicarboxyethyl)AMP (enzyme from wild-type cell lines)
Source tissue: lymphoblast (cultured)
pH optimum: 7.8 (all cell lines examined)
Thermal stability: 37 °C (t1/2 for enzyme from mutant cell line 1751: 0.23 min, t1/2 for enzyme from mutant cell line 1753: 0.2 min, t1/2 for enzyme from the normal cell lines: 9.65 h); 60 °C (t1/2 for enzyme from mutant cell line 1751: 7.35 h, t1/2 for enzyme from mutant cell line 1753: 6.25 h, t1/2 for enzyme from the normal lines: 2.18 min)
Stability: dialysis for 24 h at 5°C, activity in mutant lysates is decreased by 95% while 50-60% of the initial activity remains in the normal cell lysates
Storage: -70°C, 10% glycerol, 1 mM dithiothreitol, 0.01 M Tris, pH 7.4, activity in lysates from all cell lines is stable for more than 6 weeks

Hartgers, W.A.; de Boer, R.F.; Wanner, M.J.; Koomen, G.J. A potential suicide inhibitor of adenylosuccinate lyase (1992), Nucleosides Nucleotides, 11, 1325-1332.
Organisms: Saccharomyces cerevisiae
Inhibitors (-): ammonium salt of N6-malonyl adenosine 5'-phosphate noncompetitive inhibitor, irreversible

Nair, V.; Sells, T.B. Interpretation of the roles of adenylosuccinate lyase and of AMP deaminase in the anti-HIV activity of 2 ,3 -dideoxyadenosine and 2 ,3 -dideoxyinosine (1992), Biochim. Biophys. Acta, 1119, 201-204.
Organisms: Saccharomyces cerevisiae
Natural substrates and products: roles of adenylosuccinate lyase and of AMP deaminase in the anti-HIV activity of 2',3'-dideoxyadenosine and 2',3'-dideoxyinosine
Substrates and products: 2',3'-dideoxyadenylosuccinate -> dideoxyadenosine 5'-monophosphate + ? (at 1.44% of the activity with the natural substrate)
KM: 0.0437 mM for 2',3'-dideoxyadenylosuccinate

Crifo, C.; Lomonte, A.; Salerno, C. Inhibition of adenylosuccinate lyase by 2,3 -acyclic substrate analogs (1998), Adv. Exp. Med. Biol., 431, 245-248.
Organisms: Homo sapiens
Substrates and products: adenylosuccinate 2',3'-acyclic dialcohol -> adenylic 2',3'-acyclic dialcohol + fumarate; adenylosuccinate 2',3'-acyclic dialdehyde -> ?; N6-(1,2-dicarboxyethyl)AMP -> fumarate + AMP (i.e. adenylosuccinate)
Inhibitors (-): adenylosuccinate 2',3'-acyclic (N,N-ethyl) diamine (weak); adenylosuccinate 2',3'-acyclic dialcohol; adenylosuccinate 2',3'-acyclic dialdehyde
Source tissue: erythrocyte

Van den Bergh, F.; Vincent, M.F.; Jaeken, J.; van den Berghe, G. Radiochemical assay of adenylosuccinase: demonstration of parallel loss of activity toward both adenylosuccinate and succinylaminoimidazole carboxamide ribotide in liver of patients with the enzyme defect (1991), Anal. Biochem., 193, 287-291.
Organisms: Homo sapiens
Source tissue: liver
Stability: freezing at -80°C, followed by thawing, 20-40% loss of enzyme activity in extract

Shaw, G.; Thomas, P.S.; Patey, C.A.H.; Thomas, S.E. Purines, pyrimidines, and imidazoles. Part 50. Inhibition and adenylosuccinate AMP-lyase No. 4.3.2.2. by derivatives of N-(5-amino-1-beta-D-ribofuranosylimidazole-4-carbonyl)-L-aspartic acid 5'-phosphate (SAICAR) and virazole 5'-phosphate (1979), J. Chem. Soc. Perkin Trans., 1, 1415-1424.
Organisms: Saccharomyces cerevisiae
Inhibitors (-): N-(5-amino-1-(beta-D-ribofuranosyl)imidazole-4-carbonyl)-L-threo-beta-methylaspartic acid 5'-phosphate; virazole 5'-phosphate

Stone, R.L.; Aimi, J.; Barshop, B.A.; Jaeken, J.; van den Berghe, G.; Zalkin, H.; Dixon, J.E. A mutation in adenylosuccinate lyase associated with mental retardation and autistic features (1992), Nature Genet., 1, 59-63.
Organisms: Homo sapiens
Variants: S413P (the mutation leads to structural instability of the mutant enzyme, this instability lowers the enzyme level in lymphocytes. The mutation segregates with mental retardation in the affected family)

Segall, M.L.; Colman, R.F. Gln212, Asn270, and Arg301 are critical for catalysis by adenylosuccinate lyase from Bacillus subtilis (2004), Biochemistry, 43, 7391-7402.
Organisms: Bacillus subtilis
Natural substrates and products: 5-aminoimidazole-4-(N-succinylcarboxamide) ribonucleotide -> 5-aminoimidazole-4-carboxamide ribonucleotide + fumarate; adenylosuccinate -> AMP + fumarate
KM: 0.0027 mM for adenylosuccinate (wild type, 50 mM HEPES, pH 7.0, 25°C); 0.0166 mM for adenylsuccinate (mutant Q212E, 50 mM HEPES, pH 7.0, 25°C)
Variants: N270D (mutant with impaired activity); N270L (mutant with impaired activity); Q212E (mutant with impaired activity); Q212M (mutant with impaired activity); R301K (mutant with impaired activity); R301Q (mutant with impaired activity)
Subunits: homodimer (2 * 50000, SDS-PAGE); homotetramer (4 * 50000, SDS-PAGE)
Molecular weight: 50000 Da (2 * 50000, SDS-PAGE); 50000 Da (4 * 50000, SDS-PAGE); 152000 Da (mutant N270L, light scattering measurements, 0.2 mg/ml enzyme in a filtered 20 mM potassium phosphate buffer at pH 7.0, containing 20 mM potassium chloride); 153000 Da (wild type, light scattering measurements, 0.2 mg/ml enzyme in a filtered 20 mM potassium phosphate buffer at pH 7.0, containing 20 mM potassium chloride); 159000 Da (mutant Q212E, light scattering measurements, 0.2 mg/ml enzyme in a filtered 20 mM potassium phosphate buffer at pH 7.0, containing 20 mM potassium chloride); 166000 Da (mutant N270D, light scattering measurements, 0.2 mg/ml enzyme in a filtered 20 mM potassium phosphate buffer at pH 7.0, containing 20 mM potassium chloride); 173000 Da (mutant R301K, light scattering measurements, 0.2 mg/ml enzyme in a filtered 20 mM potassium phosphate buffer at pH 7.0, containing 20 mM potassium chloride); 174000 Da (mutant Q212M, light scattering measurements, 0.2 mg/ml enzyme in a filtered 20 mM potassium phosphate buffer at pH 7.0, containing 20 mM potassium chloride); 200000 Da (SDS-PAGE); 219000 Da (mutant R301Q, light scattering measurements, 0.2 mg/ml enzyme in a filtered 20 mM potassium phosphate buffer at pH 7.0, containing 20 mM potassium chloride)
Cloning: expression in Escherichia coli as His tag enzymes
Purification: Ni-affinity chromatography
Names used: ASL

Crifo, C.; Siems, W.; Soro, S.; Salerno, C. Inhibition of defective adenylosuccinate lyase by HNE: a neurological disease that may be affected by oxidative stress (2005), Biofactors, 24, 131-136.
Organisms: Bacillus subtilis, Homo sapiens, Pyrobaculum aerophilum, Thermotoga maritima
Natural substrates and products: 5-aminoimidazole-4-(N-succinylcarboxamide) ribonucleotide -> 5-aminoimidazole-4-carboxamide ribonucleotide + fumarate [Bacillus subtilis, Homo sapiens, Thermotoga maritima, Pyrobaculum aerophilum]; adenylosuccinate -> AMP + fumarate [Bacillus subtilis, Homo sapiens, Thermotoga maritima, Pyrobaculum aerophilum]
Inhibitors (-): dithiothreitol increases inhibition of trans-4-hydroxy-2-nonenal; hydroxylamine reverses inhibition of trans-4-hydroxy-2-nonenal [Bacillus subtilis, Homo sapiens, Pyrobaculum aerophilum, Thermotoga maritima]; nonenal [Bacillus subtilis, Homo sapiens, Pyrobaculum aerophilum, Thermotoga maritima]; trans-4-hydroxy-2-nonenal (10-15 µM, inhibitor reacts both with the free enzyme and the enzyme substrate complex) [Bacillus subtilis, Homo sapiens, Pyrobaculum aerophilum, Thermotoga maritima]
Variants: D422Y (mutant without enzyme activity) [Homo sapiens]; D430N (mutant without enzyme activity) [Homo sapiens]; L423V (mutant without enzyme activity) [Homo sapiens]; P110A/D422Y (heat sensitive mutant) [Homo sapiens]; R141W (thermostable mutant with decreased activity) [Homo sapiens]; R303C (thermostable mutant with decreased activity) [Homo sapiens]; R426H (mutant without enzyme activity) [Homo sapiens]; S395R (thermostable mutant with decreased activity) [Homo sapiens]; S438P (heat sensitive mutant without enzyme activity) [Homo sapiens]
Subunits: homotetramer [Bacillus subtilis, Homo sapiens, Thermotoga maritima, Pyrobaculum aerophilum]
Cloning: expression in Escherichia coli [Homo sapiens]
Application: participates in the purine biosynthetic pathway, enzyme defects result in psychomotor retardation, epilepsy, muscle wasting and autistic features [Bacillus subtilis, Homo sapiens, Thermotoga maritima, Pyrobaculum aerophilum]
Names used: ADSL [Bacillus subtilis, Thermotoga maritima, Pyrobaculum aerophilum]

Sivendran, S.; Patterson, D.; Spiegel, E.; McGown, I.; Cowley, D.; Colman, R.F. Two novel mutant human adenylosuccinate lyases (ASLs) associated with autism and characterization of the equivalent mutant Bacillus subtilis ASL (2004), J. Biol. Chem., 279, 53789-53797.
Organisms: Bacillus subtilis, Homo sapiens
Natural substrates and products: 5-aminoimidazole-4-(N-succinylcarboxamide) ribonucleotide -> 5-aminoimidazole-4-carboxamide ribonucleotide + fumarate [Bacillus subtilis, Homo sapiens]; adenylosuccinate -> AMP + fumarate [Bacillus subtilis, Homo sapiens]
KM: 0.0013 mM for adenylsuccinate (mutant D69E, 50 mM HEPES, pH 7.0, 25°C) [Bacillus subtilis]; 0.002 mM for adenylsuccinate (mutant D65R/D69E, 50 mM HEPES, pH 7.0, 25°C) [Bacillus subtilis]; 0.004 mM for adenylsuccinate (50 mM HEPES, pH 7.0, 25°C) [Homo sapiens]; 0.0043 mM for adenylsuccinate (mutant I62E/D69E, 50 mM HEPES, pH 7.0, 25°C) [Bacillus subtilis]; 0.0046 mM for adenylsuccinate (mutant D65R, 50 mM HEPES, pH 7.0, 25°C) [Bacillus subtilis]; 0.0061 mM for adenylsuccinate (mutant I62E/D65R/D69E, 50 mM HEPES, pH 7.0, 25°C) [Bacillus subtilis]; 0.0107 mM for adenylsuccinate (mutant I62D/D65R/D69E, 50 mM HEPES, pH 7.0, 25°C) [Bacillus subtilis]; 0.0175 mM for adenylsuccinate (mutant I62E, 50 mM HEPES, pH 7.0, 25°C) [Bacillus subtilis]; 0.0177 mM for adenylsuccinate (mutant I62D/D69E, 50 mM HEPES, pH 7.0, 25°C) [Bacillus subtilis]; 0.0181 mM for adenylsuccinate (mutant I62E/D65R, 50 mM HEPES, pH 7.0, 25°C) [Bacillus subtilis]; 0.0488 mM for adenylsuccinate (mutant I62D/D65R, 50 mM HEPES, pH 7.0, 25°C) [Bacillus subtilis]; 0.0551 mM for adenylsuccinate (mutant I62D, 50 mM HEPES, pH 7.0, 25°C) [Bacillus subtilis]
Specific activity: 0.063 µmol/min/mg (mutant I62D/D65R, adenylsuccinate, 50 mM HEPES, pH 7.0, 25°C) [Bacillus subtilis]; 0.069 µmol/min/mg (mutant I62D/D65R, succinylaminoimidazole carboxamide, 50 mM HEPES, pH 7.0, 25°C) [Bacillus subtilis]; 0.072 µmol/min/mg (mutant I62D/D65R/D69E, adenylsuccinate, 50 mM HEPES, pH 7.0, 25°C) [Bacillus subtilis]; 0.094 µmol/min/mg (mutant I62D/D65R/D69E, succinylaminoimidazole carboxamide, 50 mM HEPES, pH 7.0, 25°C) [Bacillus subtilis]; 0.18 µmol/min/mg (mutant I62D/D65R + I62E/D65R/D69E, adenylsuccinate, 50 mM HEPES, pH 7.0, 25°C) [Bacillus subtilis]; 0.24 µmol/min/mg (mutant I62D/D65R + I62E/D65R/D69E, succinylaminoimidazole carboxamide, 50 mM HEPES, pH 7.0, 25°C) [Bacillus subtilis]; 0.33 µmol/min/mg (mutant I62E/D65R/D69E, adenylsuccinate, 50 mM HEPES, pH 7.0, 25°C) [Bacillus subtilis]; 0.46 µmol/min/mg (mutant I62E/D65R/D69E, succinylaminoimidazole carboxamide, 50 mM HEPES, pH 7.0, 25°C) [Bacillus subtilis]; 0.53 µmol/min/mg (mutant I62E/D65R/D69E, succinylaminoimidazole carboxamide, 50 mM HEPES, pH 7.0, 25°C) [Bacillus subtilis]; 0.54 µmol/min/mg (mutant I62E/D65R, adenylsuccinate, 50 mM HEPES, pH 7.0, 25°C) [Bacillus subtilis]; 0.97 µmol/min/mg (mutant I62E/D65R/D69E, adenylsuccinate + succinylaminoimidazole carboxamide, 50 mM HEPES, pH 7.0, 25°C) [Bacillus subtilis]; 1.07 µmol/min/mg (adenylsuccinate and succinylaminoimidazole carboxamide, 50 mM HEPES, pH 7.0, 25°C) [Homo sapiens]; 1.09 µmol/min/mg (mutant I62D/D65R, adenylsuccinate + succinylaminoimidazole carboxamide, 50 mM HEPES, pH 7.0, 25°C) [Bacillus subtilis]; 1.29 µmol/min/mg (mutant I62D/D65R + I62E/D65R/D69E, adenylsuccinate + succinylaminoimidazole carboxamide, 50 mM HEPES, pH 7.0, 25°C) [Bacillus subtilis]; 1.3 µmol/min/mg (mutant I62D/D65R/D69E, adenylsuccinate + succinylaminoimidazole carboxamide, 50 mM HEPES, pH 7.0, 25°C) [Bacillus subtilis]; 1.4 µmol/min/mg (mutant I62E/D65R/D69E, adenylsuccinate + succinylaminoimidazole carboxamide, 50 mM HEPES, pH 7.0, 25°C) [Bacillus subtilis]; 1.58 µmol/min/mg (adenylsuccinate, 50 mM HEPES, pH 7.0, 25°C) [Homo sapiens]; 1.7 µmol/min/mg (succinylaminoimidazole carboxamide, 50 mM HEPES, pH 7.0, 25°C) [Homo sapiens]
Variants: D65R (mutant with differences in thermal stability, catalytic activity and substrate binding) [Bacillus subtilis]; D65R/D69E (mutant with differences in thermal stability, catalytic activity and substrate binding) [Bacillus subtilis]; D69E (mutant with differences in thermal stability, catalytic activity and substrate binding) [Bacillus subtilis]; E80D/D87E (australian patient with autism) [Homo sapiens]; I62D (mutant with differences in thermal stability, catalytic activity and substrate binding) [Bacillus subtilis]; I62D/D65R (mutant with differences in thermal stability, catalytic activity and substrate binding) [Bacillus subtilis]; I62D/D65R/D69E (mutant with differences in thermal stability, catalytic activity and substrate binding) [Bacillus subtilis]; I62D/D69E (mutant with differences in thermal stability, catalytic activity and substrate binding) [Bacillus subtilis]; I62E (mutant with differences in thermal stability, catalytic activity and substrate binding) [Bacillus subtilis]; I62E/D65R ("humanized" normal enzyme) [Bacillus subtilis]; I62E/D65R/D69E (mutant with differences in thermal stability, catalytic activity and substrate binding) [Bacillus subtilis]; I62E/D69E (mutant with differences in thermal stability, catalytic activity and substrate binding) [Bacillus subtilis]
Subunits: homotetramer [Bacillus subtilis, Homo sapiens]
Molecular weight: 155000 Da (mutant D69E, light scattering method, 0.25 mg/ml) [Bacillus subtilis]; 159000 Da (mutant I62E/D65R/D69E, light scattering method, 0.25 mg/ml) [Bacillus subtilis]; 173000 Da (mutant I62E, light scattering method, 0.25 mg/ml) [Bacillus subtilis]; 176000 Da (mutant I62D, light scattering method, 0.25 mg/ml) [Bacillus subtilis]; 181000 Da (light scattering method, 0.25 mg/ml) [Homo sapiens]; 209000 Da (mutant I62E/D65R, native PAGE) [Bacillus subtilis]; 210000 Da (native PAGE) [Homo sapiens]; 217000 Da (mutant I62D/D65R, native PAGE) [Bacillus subtilis]; 234000 Da (mutant I62D/D65R/D69E, light scattering method, 0.25 mg/ml) [Bacillus subtilis]
Names used: ASL [Bacillus subtilis, Homo sapiens]

Tsai, M.; Koo, J.; Yip, P.; Colman, R.F.; Segall, M.L.; Howell, P.L. Substrate and product complexes of Escherichia coli adenylosuccinate lyase provide new insights into the enzymatic mechanism (2007), J. Mol. Biol., 370, 541-554.
Organisms: Escherichia coli
Protein: purB (P0AB89)
Natural substrates and products: (S)-2-[5-amino-1-(5-phospho-D-ribosyl)imidazole-4-carboxamido]succinate -> fumarate + 5-amino-1-(5-phospho-D-ribosyl)imidazole-4-carboxamide; N6-(1,2-dicarboxyethyl)AMP -> fumarate + AMP
Substrates and products: 5-aminoimidazole-(N-succinylocarboxamide) ribotide -> 5-aminoimidazole-4-carboxamide ribotide + fumarate; adenylosuccinate -> AMP + fumarate
Specific activity: 0.004 µmol/min/mg (mutant S295A, pH 7.0); 0.008 µmol/min/mg (mutant H171N, pH 7.0); 0.009 µmol/min/mg (mutant H171A, pH 7.0); 0.031 µmol/min/mg (mutant H171A, pH 8.5); 0.04 µmol/min/mg (mutant H171N, pH 8.5); 4.65 µmol/min/mg (wild-type protein, pH 7.0); 16.47 µmol/min/mg (wild-type protein, pH 8.5)
Variants: H171A (mutant to map out the residues involved in adenylosuccinate binding, and to identify the putative catalytic groups); H171N (mutant to map out the residues involved in adenylosuccinate binding, and to identify the putative catalytic groups); S295A (mutant to probe the role of S295 in the catalytic mechanism)
Subunits: homotetramer
pH optimum: 7 (activity assay); 8.5 (activity assay)
Temperature optimum: 25 °C (activity assay)
Crystal structure: the crystal structures of wild-type ADL, and mutant-substrate, H171A-ADS, and -product, H171N-AMP-FUM, complexes are determined to 2.0, 1.85, and 2.0 A resolution, respectively
Cloning: subcloned from the pUC118 into the pET28a vector for expression in Escherichia coli B834DE3 cells
Purification: using a Ni-NTA column
Names used: adenylosuccinate lyase; ADL

Spiegel, E.K.; Colman, R.F.; Patterson, D. Adenylosuccinate lyase deficiency (2006), Mol. Genet. Metab., 89, 19-31.
Organisms: Bacillus subtilis, Homo sapiens, Mus musculus, Pyrobaculum aerophilum, Thermotoga maritima
Protein: purB (Q9X0I0) [Thermotoga maritima]
Natural substrates and products: (S)-2-[5-amino-1-(5-phospho-D-ribosyl)imidazole-4-carboxamido]succinate -> fumarate + 5-amino-1-(5-phospho-D-ribosyl)imidazole-4-carboxamide [Bacillus subtilis, Mus musculus, Homo sapiens, Pyrobaculum aerophilum, Thermotoga maritima]; N6-(1,2-dicarboxyethyl)AMP -> fumarate + AMP [Bacillus subtilis, Mus musculus, Homo sapiens, Pyrobaculum aerophilum, Thermotoga maritima]
Substrates and products: 5-aminoimidazole-(N-succinylocarboxamide) ribotide -> 5-aminoimidazole-4-carboxamide ribotide + fumarate [Bacillus subtilis, Mus musculus, Homo sapiens, Pyrobaculum aerophilum, Thermotoga maritima]; adenylosuccinate -> AMP + fumarate [Bacillus subtilis, Mus musculus, Homo sapiens, Pyrobaculum aerophilum, Thermotoga maritima]
Variants: the review gives an overview of the characteristics of patients with ADSL deficiency in dependence of amino acid changes [Homo sapiens]
Subunits: homotetramer [Bacillus subtilis, Mus musculus, Homo sapiens, Pyrobaculum aerophilum, Thermotoga maritima]
Molecular weight: 52000 Da (monomer) [Bacillus subtilis, Mus musculus, Homo sapiens, Pyrobaculum aerophilum, Thermotoga maritima]
Crystal structure: at a resolution of 1.8 A [Thermotoga maritima]; at a resolution of 2.1 A [Pyrobaculum aerophilum]
Application: medicine (adenylosuccinate lyase deficiency causes serious neurological and physiological symptoms) [Mus musculus, Homo sapiens]
Names used: adenylosuccinate lyase [Bacillus subtilis, Mus musculus, Homo sapiens, Pyrobaculum aerophilum, Thermotoga maritima]; ADSL [Bacillus subtilis, Mus musculus, Homo sapiens, Pyrobaculum aerophilum, Thermotoga maritima]

Lee, P.; Colman, R.F. Expression, purification, and characterization of stable, recombinant human adenylosuccinate lyase (2007), Protein Expr. Purif., 51, 227-234.
Organisms: Homo sapiens
Natural substrates and products: (S)-2-[5-amino-1-(5-phospho-D-ribosyl)imidazole-4-carboxamido]succinate -> fumarate + 5-amino-1-(5-phospho-D-ribosyl)imidazole-4-carboxamide; N6-(1,2-dicarboxyethyl)AMP -> fumarate + AMP
Substrates and products: 5-aminoimidazole-(N-succinylocarboxamide) ribotide -> 5-aminoimidazole-4-carboxamide ribotide + fumarate; adenylosuccinate -> AMP + fumarate
KM: 0.00146 mM for adenylosuccinate (histidine-tagged enzyme); 0.00178 mM for adenylosuccinate (none-tagged enzyme)
Specific activity: 0.4 µmol/min/mg (crude cell lysate); 3.6 µmol/min/mg (final purified human enzyme); 3.6 µmol/min/mg (imidazole gradient elution); 3.8 µmol/min/mg (non tagged enzyme)
Subunits: tetramer
Molecular weight: 57000 Da (histidine-tagged enzyme, determined by SDS-PAGE); 222000 Da (analytical ultracentrifugation)
pH optimum: 7.4 (activity assay)
pH range: 7.2-8.4
Thermal stability: 25 °C (enzyme is stable for at least 5 days at 25°C, and upon rapid freezing and thawing)
Storage: -80°C, potassium phosphate buffer, KCl, DTT, EDTA, glycerol
Cloning: into the pET-14b vector for expression in Escherichia coli Rosetta 2DE3pLysS cells
Purification: using a Ni-NTA column, the 6-histidine tag is removed by cleavage with thrombin, separation of thrombin and histidine-tag from the enzyme is achieved by using a Sephadex G-100 column
Names used: adenylosuccinate lyase